CTP biosynthesis via de novo pathway in Rickettsia prowazekii (strain Madrid E)

Class: Pyrimidine metabolism

Sub-pathway: UDP from UMP (UMPK route)
Step 1 of 1: Uridylate kinase, gene pyrH (RP155), UniProt Q9ZE07, EC 2.7.4.22
  UMP + ATP = UDP + ADP [RHEA:24400]
  Regulation: Inhibited by UTP.
  Location: Cytoplasm
  Function: Catalyzes the reversible phosphorylation of UMP to UDP.
  Evidence for the pathway: by sequence model

Sub-pathway: CTP from UDP
Step 2 of 2: CTP synthase, gene pyrG (RP378), UniProt Q9ZDF1, EC 6.3.4.2
  UTP + L-glutamine + ATP + H2O = CTP + L-glutamate + ADP + phosphate + 2 H(+) [RHEA:26426]
  L-glutamine + H2O = L-glutamate + NH4(+) [RHEA:15889]
  UTP + NH4(+) + ATP = CTP + ADP + phosphate + 2 H(+) [RHEA:16597]
  Regulation: Allosterically activated by GTP, when glutamine is the substrate; GTP has no effect on the reaction when ammonia is the substrate. The allosteric effector GTP functions by stabilizing the protein conformation that binds the tetrahedral intermediate(s) formed during glutamine hydrolysis. Inhibited by the product CTP, via allosteric rather than competitive inhibition.
  Evidence for the pathway: by sequence model
